Equation: D-ornithine + H(+) = putrescine + CO2
Left side:
- D-ornithine [D-ornithinium(1+)]: CHEBI:57668; formula C5H13N2O2, charge 1; SMILES [NH3+]CCC[C@@H]([NH3+])C(=O)[O-]
- H(+) [hydron]: CHEBI:15378; formula H, charge 1; SMILES [H+]
Right side:
- putrescine [1,4-butanediammonium]: CHEBI:326268; formula C4H14N2, charge 2; SMILES [NH3+]CCCC[NH3+]
- CO2 [carbon dioxide]: CHEBI:16526; formula CO2, charge 0; SMILES O=C=O
Reaction SMILES (left to right): [NH3+]CCC[C@@H]([NH3+])C(=O)[O-].[H+]>>[NH3+]CCCC[NH3+].O=C=O
Status: approved, chemically balanced.

Enzymes curated in Swiss-Prot (1 proteins, 1 organisms):
- Salmonella typhimurium (strain LT2 / SGSC1412 / ATCC 700720): dokD (Q8ZNC4; experimental; PMID:29024617, PMID:30699288)

Literature: PMID:29024617

Enzyme classification: EC 4.1.1.116, D-ornithine/D-lysine decarboxylase
Cross-references: MetaCyc RXN-20175
Rhea entry RHEA:59048.
